Organism: Homo sapiens
Source: DIANA-TarBase

Experimentally supported targets (264):
ABHD2 ACSL6 ADAM22 ADD3 ADNP AGO1 AKR1A1 ANAPC5 ANKRD17 ANKRD26 ANKRD50 AP3B1 APH1A ARFGEF1 ARHGEF7 ARIH2 ATF2 AVL9 B4GALT5 BAZ1B BAZ2B BCL11A BLOC1S1 BRD8 CAP1
CCDC88A CCDC93 CCND1 CCNG1 CCT8 CDK2AP1 CELF2 CEP104 CEP170 CLSPN CLSTN1 COLGALT1 COPB2 CPEB3 CPNE3 CSDE1 CSNK1A1 CSTB CTDSP2 CYB561D1 CYBRD1 DCTN4 DEK DIAPH1 DICER1
DLAT DMXL1 DOCK1 DOCK10 DOCK11 DOCK4 DOCK5 DOCK6 DOCK7 DOCK9 DPP8 DPYSL2 DUSP10 EDEM2 EFR3A EIF3L EIF5 ENC1 ERG EXOC4 F2R FBXL3 FMC1-LUC7L2 FNIP2 FSTL1
FUS GAB1 GALNT2 GET3 GID8 GLG1 GNG12 GOLGA3 GOLGA4 GPR137B GPR155 GPSM2 GRPEL2 H2AC8 HAT1 HDAC2 HECTD1 HGSNAT HMGB2 HNRNPA3 IL1B IL6ST IP6K1 IQGAP1 IREB2
ITGB8 KAT6A KAT7 KLF5 KLF7 KLHL15 KLHL28 KMT2A LAMB1 LAMC1 LCOR LGALS14 LMO4 LPP LRRC57 MACF1 MALT1 MAP3K1 MAP3K4 MAP4K2 MAPRE1 MARCKSL1 MCAM MDN1 MED28
MIA3 MINDY2 MKNK2 MLXIP MOAP1 MRFAP1 MRPL16 MTPN MYO5A NAP1L1 NBPF1 NBR1 NCOA2 NDUFS5 NF1 NFE2L1 NOP14 NT5E NUCB1 NUP205 OSER1 OTUD6B PAG1 PAIP2 PANK3
PARP9 PBRM1 PCMT1 PDCD4 PDCD6 PEA15 PELI1 PHRF1 PLAG1 PLAGL2 PLK1 PLXNA2 PRC1 PRR14L PRRG4 PTEN PTK2 PTX3 PWP1 RAD23A RAD54L2 RAPGEF1 RAVER2 RBM22 RBMS1
RBPJ RBSN RC3H2 REL RFC1 RFFL RGS1 RHOB RNF149 RNF17 RNF213 RP1-130H16.18 RTN4 RXRA RYBP S100A16 SACK1F SAMD8 SARAF SCRN1 SENP1 SEPTIN11 SERPINB2 SET SH3BP4
SKI SLC36A1 SMARCD1 SNAP29 SNN SNRNP40 SNX27 SNX29 SOX9 SPART SPC24 SPPL2A SPRYD4 SPTAN1 SPTBN1 SREBF2 SREK1 SRRM2 SRSF2 STAG2 STRN SYBU SYNE1 SYPL1 SYT14
TASL TECPR2 TESK2 TGFBI TGFBR2 TGOLN2 THBS1 TM4SF18 TMEM64 TNFRSF10B TNPO1 TOPORS TP53I11 TPRG1L TPT1 TRIP12 TTC1 TTC22 TXNIP TXNL4A UQCC2 USP1 VCL VDAC1 VLDLR
WEE1 ZBTB38 ZC3H14 ZFP36L1 ZGLP1 ZGRF1 ZNF12 ZNF207 ZNF275 ZNF281 ZNF493 ZNF726 ZNF75D ZPR1

microRNA: hsa-miR-21-5p
